L-leucine biosynthesis in Vesicomyosocius okutanii subsp. Calyptogena okutanii (strain HA)

Class: Amino-acid biosynthesis

Sub-pathway: L-leucine from 3-methyl-2-oxobutanoate
Step 1 of 4: 2-isopropylmalate synthase, gene leuA (COSY_0415), UniProt A5CWZ3, EC 2.3.3.13
  3-methyl-2-oxobutanoate + acetyl-CoA + H2O = (2S)-2-isopropylmalate + CoA + H(+) [RHEA:21524]
  Cofactors: Mn(2+)
  Location: Cytoplasm
  Function: Catalyzes the condensation of the acetyl group of acetyl-CoA with 3-methyl-2-oxobutanoate (2-ketoisovalerate) to form 3-carboxy-3-hydroxy-4-methylpentanoate (2-isopropylmalate).
  Evidence for the pathway: by sequence model
Step 2 of 4: 3-isopropylmalate dehydratase large subunit, gene leuC (COSY_0350), UniProt A5CX27, EC 4.2.1.33
  (2R,3S)-3-isopropylmalate = (2S)-2-isopropylmalate [RHEA:32287]
  Cofactors: [4Fe-4S] cluster
  Evidence for the pathway: by sequence model
Step 2 of 4: 3-isopropylmalate dehydratase small subunit, gene leuD (COSY_0349), UniProt A5CX59, EC 4.2.1.33
  (2R,3S)-3-isopropylmalate = (2S)-2-isopropylmalate [RHEA:32287]
  Evidence for the pathway: by sequence model
